MNXR167355: reaction in the MetaNetX namespace

Reaction: dodecanoyl-CoA (MNXM1092909) + 1'-[1,2-diacyl-sn-glycero-3-phospho],3'-[1-acyl-sn-glycero-3-phospho]-glycerol (MNXM733508) = 1'-[1,2-diacyl-sn-glycero-3-phospho],3'-[1-acyl,2-dodecanoyl-sn-glycero-3-phospho]-glycerol (MNXM146728) + CoA (MNXM727276)
Mass and charge balanced.

The same reaction in each source database:
- Rhea 37679: 1'-[1,2-diacyl-sn-glycero-3-phospho],3'-[1-acyl-sn-glycero-3-phospho]-glycerol + dodecanoyl-CoA = 1'-[1,2-diacyl-sn-glycero-3-phospho],3'-[1-acyl,2-dodecanoyl-sn-glycero-3-phospho]-glycerol + CoA
